MNXR207314: reaction in the MetaNetX namespace

Reaction: hydrogencarbonate (MNXM1094693) [side 1] + S-Glutathionyl-Ethacrynic-Acid (MNXM1372797) [side 1] + serotonin (MNXM357) [side 2] = hydrogencarbonate (MNXM1094693) [side 2] + S-Glutathionyl-Ethacrynic-Acid (MNXM1372797) [side 2] + serotonin (MNXM357) [side 1]
Mass and charge balanced. Transport between compartments.

The same reaction in each source database:
- VMH r2490: Bicarbonate [extracellular] + Serotonin [cytosol] + S-Glutathionyl-Ethacrynic-Acid [extracellular] => Bicarbonate [cytosol] + Serotonin [extracellular] + S-Glutathionyl-Ethacrynic-Acid [cytosol]
